Type: synthetic organic

Targets:
- succinate receptor [SUCNR1] (agonist, full agonist; pEC50 5.6; human; PMID 28160606)
- succinate receptor [SUCNR1] (agonist, full agonist; pEC50 5.8; human; PMID 29157600)

Ligand: cis-epoxysuccinic acid